MNXR181599: alcohol dehydrogenase [NAD(P)+]

Reaction: NADH + neoabietadienal + H(+) = Palustradienol + NAD(+)
Mass and charge balanced.
EC numbers: 1.1.1.71 (alcohol dehydrogenase [NAD(P)(+)])

The same reaction in each source database:
- ModelSEED rxn36273 (alcohol dehydrogenase [NAD(P)+]; ALCOHOL-DEHYDROGENASE-NADP+-RXN.c.metaexp.CPD-8711_CPD-8714_NAD_NADH; alcohol dehydrogenase [NAD(P)]; alcohol:NAD(P)+ oxidoreductase; aldehyde reductase (NADPH/NADH); retinal reductase): NAD + Palustradienol = NADH + H+ + neoabietadienal
